Organism: Homo sapiens
Source: UniProt tissue, tissue

Members (8):
- KCNS3, LGALS16, MDGA2, NHERF1, PIBF1, RASA1, SLC22A11, SLCO2B1

Category: Syncytiotrophoblast